Hierarchy: Reaction Class (part 4 of 6)
KEGG BRITE hierarchy br08204

[2. Transferase reactions]
      RC00049
    2.4.1.278
      RC00005
      RC00049
    2.4.1.279
      RC00049
    2.4.1.280
      RC00049
    2.4.1.281
      RC00049
    2.4.1.282
      RC00049
    2.4.1.283
      RC00005
      RC00049
    2.4.1.284
      RC00005
      RC00049
    2.4.1.285
      RC00005
      RC00049
    2.4.1.286
      RC00005
      RC00171
    2.4.1.289
      RC00005
      RC00049
    2.4.1.290
      RC00005
      RC00049
    2.4.1.294
      RC00005
      RC00171
    2.4.1.295
      RC00005
      RC00171
    2.4.1.296
      RC00005
      RC00171
    2.4.1.297
      RC00005
      RC00049
    2.4.1.298
      RC00005
      RC00171
    2.4.1.299
      RC00171
      RC00523
    2.4.1.300
      RC00171
      RC00523
    2.4.1.301
      RC00005
      RC00049
    2.4.1.302
      RC00005
      RC00171
    2.4.1.303
      RC00005
      RC00049
    2.4.1.304
      RC00005
      RC00049
    2.4.1.305
      RC00005
      RC00049
    2.4.1.306
      RC00005
      RC00049
    2.4.1.308
      RC00005
      RC00049
    2.4.1.309
      RC00005
      RC00049
    2.4.1.310
      RC00005
      RC00171
    2.4.1.311
      RC00005
      RC00049
    2.4.1.312
      RC00005
      RC00049
    2.4.1.313
      RC00005
      RC00049
    2.4.1.314
      RC00005
      RC00059
    2.4.1.315
      RC00005
      RC00059
    2.4.1.316
      RC00005
      RC00049
    2.4.1.317
      RC00005
      RC00059
    2.4.1.318
      RC00005
      RC00049
    2.4.1.319
      RC00049
    2.4.1.320
      RC00049
    2.4.1.321
      RC00397
    2.4.1.322
      RC00005
      RC00049
      RC03284
    2.4.1.323
      RC00005
      RC00049
    2.4.1.324
      RC00005
      RC00049
    2.4.1.325
      RC00005
      RC00049
    2.4.1.326
      RC00005
      RC00049
    2.4.1.327
      RC00005
      RC00049
    2.4.1.328
      RC00005
      RC00049
      RC03284
    2.4.1.329
      RC00028
    2.4.1.330
      RC00005
      RC00059
    2.4.1.331
      RC00005
      RC00171
    2.4.1.332
      RC00397
    2.4.1.335
      RC00005
      RC00049
    2.4.1.336
      RC00005
      RC00059
    2.4.1.337
      RC00005
      RC00059
    2.4.1.338
      RC00049
    2.4.1.339
      RC00049
      RC02748
    2.4.1.340
      RC02748
    2.4.1.342
      RC00049
      RC02748
    2.4.1.344
      RC00005
      RC00049
    2.4.1.345
      RC00049
    2.4.1.346
      RC00049
    2.4.1.347
      RC00005
      RC00049
    2.4.1.348
      RC00005
    2.4.1.349
      RC00005
    2.4.1.350
      RC00005
      RC00049
    2.4.1.351
      RC00005
    2.4.1.352
      RC00397
    2.4.1.354
      RC00005
      RC00397
    2.4.1.355
      RC00005
    2.4.1.356
      RC00005
      RC00049
    2.4.1.357
      RC00005
      RC00171
    2.4.1.358
      RC00005
      RC00171
    2.4.1.359
      RC00397
    2.4.1.361
      RC00049
    2.4.1.363
      RC00262
    2.4.1.364
      RC00049
    2.4.1.365
      RC00049
    2.4.1.366
      RC00049
    2.4.1.367
      RC00049
    2.4.1.368
      RC00049
    2.4.1.399
      RC00523
    2.4.1.400
      RC00055
    2.4.1.-
      RC00005
      RC00028
      RC00049
      RC00059
      RC00122
      RC00171
      RC00432
      RC00523
      RC02748
      RC02843
      RC03434
  2.4.2 Pentosyltransferases
    2.4.2.1
      RC00033
      RC00063
      RC00122
    2.4.2.2
      RC00033
      RC00063
    2.4.2.3
      RC00063
    2.4.2.4
      RC00063
    2.4.2.6
      RC00063
    2.4.2.7
      RC00063
    2.4.2.8
      RC00063
      RC00122
    2.4.2.9
      RC00063
    2.4.2.10
      RC00063
      RC00611
    2.4.2.12
      RC00033
    2.4.2.14
      RC00010
      RC02724
      RC02752
    2.4.2.15
      RC00063
    2.4.2.16
      RC00611
    2.4.2.17
      RC02819
      RC03200
    2.4.2.18
      RC00440
    2.4.2.19
      RC02877
    2.4.2.20
      RC01132
    2.4.2.21
      RC00033
      RC00063
    2.4.2.22
      RC00063
      RC00122
    2.4.2.24
      RC00005
    2.4.2.25
      RC00005
      RC00049
    2.4.2.27
      RC00005
      RC00049
    2.4.2.28
      RC00063
      RC02819
    2.4.2.29
      RC00063
    2.4.2.30
      RC00033
    2.4.2.31
      RC00033
      RC00178
    2.4.2.32
      RC00005
    2.4.2.33
      RC00005
      RC00059
    2.4.2.34
      RC00005
      RC00049
    2.4.2.35
      RC00005
      RC00049
    2.4.2.36
      RC00033
      RC00063
    2.4.2.37
      RC00033
      RC00178
    2.4.2.40
      RC00005
      RC00059
    2.4.2.43
      RC00005
    2.4.2.44
      RC00063
    2.4.2.45
      RC00005
    2.4.2.49
      RC00049
    2.4.2.50
      RC00005
      RC00049
    2.4.2.51
      RC00005
      RC00049
    2.4.2.52
      RC00049
      RC00063
    2.4.2.53
      RC00005
      RC02954
    2.4.2.55
      RC00033
      RC00171
    2.4.2.56
      RC00005
      RC00171
    2.4.2.57
      RC00063
    2.4.2.59
      RC00033
      RC03253
      RC03254
    2.4.2.60
      RC00033
      RC03253
      RC03254
    2.4.2.64
      RC00063
    2.4.2.-
      RC00005
      RC00049
  2.4.3 Sialyltransferases
    2.4.3.1
      RC00009
      RC00247
    2.4.3.2
      RC00009
      RC00077
    2.4.3.4
      RC00009
      RC00077
    2.4.3.5
      RC00009
      RC00077
    2.4.3.6
      RC00009
      RC00077
    2.4.3.7
      RC00009
      RC00247
    2.4.3.8
      RC00009
      RC00265
    2.4.3.9
      RC00009
      RC00077
  2.4.99 Transferring other glycosyl groups
    2.4.99.12
      RC00009
      RC00247
    2.4.99.13
      RC00009
      RC00077
    2.4.99.14
      RC00009
      RC00247
    2.4.99.15
      RC00009
      RC00077
    2.4.99.18
      RC00005
      RC00482
    2.4.99.20
      RC00033
      RC03216
    2.4.99.28
      RC00005
      RC00049
    2.4.99.-
      RC00009
      RC00265
  2.4.- Glycosyltransferases
    2.4.-.-
      RC00611
      RC03400
      RC03401
2.5 Transferring alkyl or aryl groups, other than methyl groups
  2.5.1 Transferring alkyl or aryl groups, other than methyl groups (only sub-subclass identified to date)
    2.5.1.1
      RC00279
    2.5.1.2
      RC00224
      RC00795
    2.5.1.3
      RC00224
      RC03255
      RC03397
      RC03412
    2.5.1.6
      RC00021
      RC01211
    2.5.1.7
      RC00350
    2.5.1.9
      RC00958
      RC00960
    2.5.1.10
      RC00279
    2.5.1.15
      RC00121
      RC00842
    2.5.1.16
      RC00021
      RC00053
    2.5.1.17
      RC00533
    2.5.1.18
      RC00004
      RC00069
      RC00840
      RC00948
      RC01704
      RC01705
      RC01706
      RC01758
      RC01759
      RC01765
      RC01767
      RC01769
      RC02243
      RC02527
      RC02939
      RC02940
      RC02942
      RC02943
      RC02944
    2.5.1.19
      RC00350
    2.5.1.20
      RC00279
    2.5.1.21
      RC00362
      RC00796
      RC02839
    2.5.1.22
      RC00021
      RC00053
    2.5.1.23
      RC00021
      RC00053
    2.5.1.24
      RC00021
      RC00986
    2.5.1.25
      RC00021
      RC00829
    2.5.1.26
      RC00020
      RC02886
    2.5.1.27
      RC00121
    2.5.1.28
      RC00279
    2.5.1.29
      RC00279
    2.5.1.30
      RC00279
    2.5.1.31
      RC00279
      RC02839
    2.5.1.32
      RC00362
      RC01101
      RC02869
    2.5.1.34
      RC00209
    2.5.1.35
      RC01001
    2.5.1.36
      RC00209
      RC01869
    2.5.1.38
      RC00021
      RC01372
    2.5.1.39
      RC00209
      RC02895
    2.5.1.41
      RC01091
    2.5.1.42
      RC01171
    2.5.1.43
      RC00021
    2.5.1.44
      RC00053
    2.5.1.45
      RC00053
    2.5.1.46
      RC00053
      RC01819
      RC01859
    2.5.1.47
      RC00020
      RC02814
      RC02821
      RC02948
    2.5.1.48
      RC00020
      RC00056
      RC00069
      RC00420
      RC02848
      RC02866
    2.5.1.49
      RC00020
      RC00196
      RC02821
      RC02848
    2.5.1.50
      RC00020
      RC00856
    2.5.1.51
      RC00020
      RC00164
    2.5.1.52
      RC00020
      RC00795
    2.5.1.53
      RC00020
      RC00856
    2.5.1.54
      RC00435
    2.5.1.55
      RC00435
    2.5.1.56
      RC00159
    2.5.1.57
      RC00159
    2.5.1.58
      RC00069
      RC03004
    2.5.1.61
      RC02317
    2.5.1.62
      RC00020
    2.5.1.63
      RC00021
    2.5.1.65
      RC00020
      RC02814
      RC02821
      RC02948
    2.5.1.66
      RC00215
    2.5.1.67
      RC02385
    2.5.1.68
      RC00279
    2.5.1.69
      RC02386
    2.5.1.70
      RC01869
    2.5.1.71
      RC02386
    2.5.1.72
      RC01119
    2.5.1.73
      RC02948
    2.5.1.74
      RC03264
    2.5.1.75
      RC00121
      RC02820
    2.5.1.78
      RC00960
    2.5.1.79
      RC00021
      RC00053
    2.5.1.80
      RC00209
    2.5.1.81
      RC00279
    2.5.1.82
      RC00279
    2.5.1.83
      RC00279
    2.5.1.84
      RC00279
    2.5.1.85
      RC00279
    2.5.1.87
      RC00279
      RC02839
    2.5.1.88
      RC00279
      RC02839
    2.5.1.89
      RC00279
      RC02839
    2.5.1.90
      RC00279
    2.5.1.91
      RC00279
    2.5.1.92
      RC00279
    2.5.1.93
      RC00209
    2.5.1.94
      RC00021
    2.5.1.95
      RC02630
    2.5.1.96
      RC00362
      RC01101
    2.5.1.97
      RC00159
    2.5.1.100
      RC03081
    2.5.1.101
      RC00159
    2.5.1.102
      RC01869
    2.5.1.103
      RC00362
    2.5.1.104
      RC00021
      RC00053
    2.5.1.105
      RC00121
    2.5.1.106
      RC03129
    2.5.1.107
      RC00451
    2.5.1.108
      RC00021
      RC03180
    2.5.1.109
      RC03081
    2.5.1.110
      RC00829
    2.5.1.111
      RC00209
    2.5.1.112
      RC00121
      RC02820
    2.5.1.113
      RC03225
    2.5.1.114
      RC00021
      RC03226
    2.5.1.115
      RC01840
      RC02895
    2.5.1.116
      RC01840
    2.5.1.117
      RC01840
    2.5.1.118
      RC00020
      RC03285
    2.5.1.119
      RC00020
      RC00209
    2.5.1.120
      RC00021
      RC03234
    2.5.1.121
      RC00209
    2.5.1.122
      RC01372
    2.5.1.123
      RC03317
    2.5.1.124
      RC03346
    2.5.1.125
      RC01372
    2.5.1.126
      RC00021
      RC00053
    2.5.1.127
      RC00021
      RC00053
    2.5.1.128
      RC00021
      RC01349
      RC03374
      RC03377
    2.5.1.129
      RC03392
    2.5.1.130
      RC02936
    2.5.1.131
      RC01372
      RC03335
    2.5.1.132
      RC00159
    2.5.1.133
      RC00020
    2.5.1.134
      RC00020
      RC00069
    2.5.1.135
      RC03400
      RC03401
    2.5.1.136
      RC01869
    2.5.1.138
      RC01869
    2.5.1.140
      RC00215
    2.5.1.141
      RC01786
    2.5.1.142
      RC00279
    2.5.1.143
      RC00002
      RC03521
    2.5.1.144
      RC00020
      RC02876
    2.5.1.146
      RC03526
    2.5.1.147
      RC03095
      RC03532
    2.5.1.148
      RC00362
      RC00796
      RC02839
      RC02869
    2.5.1.149
      RC02386
    2.5.1.150
      RC03572
    2.5.1.152
      RC00215
    2.5.1.154
      RC00533
    2.5.1.158
      RC00279
    2.5.1.-
      RC00020
      RC00159
      RC00209
      RC00279
      RC00949
      RC01091
      RC02332
      RC02848
      RC02936
      RC03141
      RC03241
2.6 Transferring nitrogenous groups
  2.6.1 Transaminases
    2.6.1.1
      RC00006
    2.6.1.2
      RC00006
      RC00008
    2.6.1.3
      RC00006
    2.6.1.4
      RC00006
      RC00018
    2.6.1.5
      RC00006
    2.6.1.6
      RC00006
      RC00036
    2.6.1.7
      RC00006
      RC00930
    2.6.1.9
      RC00006
      RC00888
    2.6.1.11
      RC00006
      RC00062
    2.6.1.12
      RC00006
      RC00008
      RC00025
    2.6.1.13
      RC00006
      RC00025
      RC00062
      RC00353
    2.6.1.14
      RC00006
      RC00025
    2.6.1.15
      RC00006
      RC00008
    2.6.1.16
      RC00010
      RC00163
      RC02752
    2.6.1.17
      RC00006
    2.6.1.18
      RC00008
      RC00062
      RC00160
    2.6.1.19
      RC00006
      RC00062
    2.6.1.21
      RC00006
      RC00008
      RC00025
    2.6.1.22
      RC00006
      RC00160
    2.6.1.23
      RC00006
    2.6.1.24
      RC00006
    2.6.1.26
      RC00006
    2.6.1.27
      RC00006
    2.6.1.28
      RC00006
    2.6.1.29
      RC00006
      RC00062
    2.6.1.30
      RC00008
      RC00048
    2.6.1.31
      RC00006
      RC00048
    2.6.1.32
      RC00036
    2.6.1.33
      RC00004
      RC00006
      RC00781
      RC01848
    2.6.1.34
      RC00006
      RC00781
    2.6.1.35
      RC00006
      RC00018
    2.6.1.36
      RC00006
      RC00062
    2.6.1.37
      RC00008
      RC00062
    2.6.1.38
      RC00006
    2.6.1.39
      RC00006
    2.6.1.40
      RC00006
      RC00008
      RC00160
    2.6.1.41
      RC00006
      RC00008
    2.6.1.42
      RC00006
      RC00036
    2.6.1.43
      RC00008
      RC00676
    2.6.1.44
      RC00006
      RC00008
      RC00018
    2.6.1.45
      RC00006
      RC00018
    2.6.1.46
      RC00008
      RC00062
    2.6.1.47
      RC00008
      RC00821
    2.6.1.48
      RC00006
      RC00062
    2.6.1.49
      RC00006
    2.6.1.50
      RC00006
      RC00781
    2.6.1.51
      RC00006
      RC00008
    2.6.1.52
      RC00006
      RC00036
    2.6.1.54
      RC00006
      RC00048
    2.6.1.55
      RC00006
      RC00062
    2.6.1.56
      RC00008
      RC00781
    2.6.1.57
      RC00006
      RC00036
    2.6.1.58
      RC00006
      RC00008
    2.6.1.59
      RC00006
      RC00781
    2.6.1.60
      RC00006
      RC00018
    2.6.1.62
      RC00006
      RC00887
    2.6.1.63
      RC00006
      RC00018
      RC00930
    2.6.1.64
      RC00006
    2.6.1.65
      RC00006
      RC00888
    2.6.1.66
      RC00008
      RC00036
    2.6.1.67
      RC00006
    2.6.1.70
      RC00006
    2.6.1.71
      RC00008
      RC00062
    2.6.1.72
      RC00006
      RC01104
    2.6.1.73
      RC00006
      RC00018
    2.6.1.74
      RC00006
    2.6.1.75
      RC00006
    2.6.1.76
      RC00006
      RC00062
    2.6.1.77
      RC00008
      RC00062
    2.6.1.78
      RC00006
    2.6.1.79
      RC00006
    2.6.1.80
      RC00006
    2.6.1.81
      RC00006
      RC00062
    2.6.1.82
      RC00006
      RC00062
      RC01629
      RC02885
    2.6.1.83
      RC00006
      RC01847
    2.6.1.84
      RC00006
      RC00008
    2.6.1.85
      RC00010
      RC01418
      RC02798
    2.6.1.86
      RC00010
      RC02387
    2.6.1.87
      RC00006
      RC01514
    2.6.1.88
      RC00006
      RC00025
    2.6.1.89
      RC00006
      RC00781
    2.6.1.90
      RC00006
      RC00781
    2.6.1.92
      RC00006
      RC00781
    2.6.1.93
      RC00006
      RC02401
    2.6.1.94
      RC00006
      RC02401
    2.6.1.95
      RC00006
      RC02401
    2.6.1.96
      RC00008
      RC00018
      RC00062
    2.6.1.98
      RC00006
      RC00781
    2.6.1.99
      RC00006
      RC00008
    2.6.1.100
      RC00006
      RC01514
    2.6.1.101
      RC00006
      RC01514
    2.6.1.102
      RC00006
      RC00781
    2.6.1.103
      RC00006
      RC01104
    2.6.1.104
      RC00006
      RC00781
    2.6.1.105
      RC00062
      RC00887
    2.6.1.106
      RC00006
      RC01514
    2.6.1.107
      RC00006
      RC00036
    2.6.1.108
      RC00008
      RC00048
    2.6.1.109
      RC00160
    2.6.1.110
      RC00006
      RC01514
    2.6.1.111
      RC00249
    2.6.1.112
      RC00018
      RC03305
    2.6.1.113
      RC00008
      RC00062
    2.6.1.114
      RC00006
      RC00075
      RC00769
      RC03519
      RC03520
    2.6.1.115
      RC03583
    2.6.1.116
      RC00006
      RC00062
    2.6.1.118
      RC00006
      RC00062
    2.6.1.119
      RC00048
    2.6.1.120
      RC00006
      RC00062
    2.6.1.123
      RC00010
      RC01418
      RC02387
      RC02798
    2.6.1.125
      RC00006
    2.6.1.126
      RC00006
    2.6.1.127
      RC00887
    2.6.1.-
      RC00006
      RC00008
      RC00018
      RC00025
      RC00062
      RC00781
      RC01514
      RC02401
      RC02429
      RC03347
      RC03409
  2.6.3 Oximinotransferases
    2.6.3.1
      RC00999
      RC01000
  2.6.99 Transferring other nitrogenous groups
    2.6.99.1
      RC01021
    2.6.99.2
      RC01476
    2.6.99.3
      RC00020
      RC03179
  2.6.- Transferring nitrogenous groups
    2.6.-.-
      RC00017
      RC02950
2.7 Transferring phosphorus-containing groups
  2.7.1 Phosphotransferases with an alcohol group as acceptor
    2.7.1.1
      RC00002
      RC00017
    2.7.1.2
      RC00002
      RC00017
    2.7.1.3
      RC00002
      RC00017
      RC00608
    2.7.1.4
      RC00002
      RC00017
    2.7.1.5
      RC00002
      RC00017
    2.7.1.6
      RC00002
      RC00078
    2.7.1.7
      RC00002
      RC00017
    2.7.1.8
      RC00002
      RC00017
    2.7.1.10
      RC00002
      RC00017
    2.7.1.11
      RC00002
      RC00017
    2.7.1.12
      RC00002
      RC00017
    2.7.1.13
      RC00002
      RC00017
    2.7.1.14
      RC00002
      RC00608
    2.7.1.15
      RC00002
      RC00017
    2.7.1.16
      RC00002
      RC00538
    2.7.1.17
      RC00002
      RC00538
    2.7.1.18
      RC00002
      RC00078
    2.7.1.19
      RC00002
      RC00017
    2.7.1.20
      RC00002
      RC00017
    2.7.1.21
      RC00002
      RC00017
    2.7.1.22
      RC00002
      RC00017
    2.7.1.23
      RC00002
      RC00078
    2.7.1.24
      RC00002
      RC00078
    2.7.1.25
      RC00002
      RC00078
    2.7.1.26
      RC00002
      RC00017
    2.7.1.27
      RC00002
      RC00017
    2.7.1.28
      RC00002
      RC00017
    2.7.1.29
      RC00002
      RC00017
    2.7.1.30
      RC00002
      RC00017
    2.7.1.31
      RC00002
      RC00017
    2.7.1.32
      RC00002
      RC00017
    2.7.1.33
      RC00002
      RC00017
    2.7.1.34
      RC00002
      RC00017
    2.7.1.35
      RC00002
      RC00017
    2.7.1.36
      RC00002
      RC00017
    2.7.1.39
      RC00002
      RC00017
    2.7.1.40
      RC00002
      RC00015
    2.7.1.41
      RC00017
      RC00078
    2.7.1.42
      RC00017
      RC00078
    2.7.1.43
      RC00002
      RC00078
    2.7.1.44
      RC00002
      RC00078
    2.7.1.45
      RC00002
      RC00017
    2.7.1.46
      RC00002
      RC00078
    2.7.1.47
      RC00002
      RC00538
    2.7.1.48
      RC00002
      RC00017
    2.7.1.49
      RC00002
      RC00017
    2.7.1.50
      RC00002
      RC00017
    2.7.1.51
      RC00002
      RC00017
      RC01069
    2.7.1.52
      RC00002
      RC00078
    2.7.1.53
      RC00002
      RC00017
      RC00538
    2.7.1.54
      RC00002
      RC00550
    2.7.1.55
      RC00002
      RC00017
    2.7.1.56
      RC00002
      RC00017
    2.7.1.58
      RC00002
      RC00017
    2.7.1.59
      RC00002
      RC00017
    2.7.1.60
      RC00002
      RC00017
    2.7.1.61
      RC00017
      RC00043
    2.7.1.62
      RC00078
    2.7.1.63
      RC00017
    2.7.1.64
      RC00002
      RC00078
    2.7.1.65
      RC00002
      RC00078
    2.7.1.66
      RC00002
      RC00017
    2.7.1.67
      RC00002
      RC00078
    2.7.1.68
      RC00002
      RC00078
    2.7.1.71
      RC00002
      RC00078
    2.7.1.72
      RC00002
      RC00078
    2.7.1.73
      RC00002
      RC00017
    2.7.1.74
      RC00002
      RC00017
    2.7.1.76
      RC00002
      RC00017
    2.7.1.77
      RC00017
      RC00078
    2.7.1.78
      RC00002
      RC00017
    2.7.1.79
      RC00017
    2.7.1.80
      RC00017
    2.7.1.81
      RC00002
      RC00428
    2.7.1.82
      RC00002
      RC00017
    2.7.1.83
      RC00002
      RC00017
    2.7.1.84
      RC00002
      RC00017
    2.7.1.85
      RC00002
      RC00017
    2.7.1.86
      RC00002
      RC00078
    2.7.1.87
      RC00002
      RC00078
    2.7.1.88
      RC00002
      RC00017
    2.7.1.89
      RC00002
      RC00017
    2.7.1.90
      RC00017
    2.7.1.91
      RC00002
      RC00017
    2.7.1.92
      RC00002
      RC00017
    2.7.1.93
      RC00002
      RC00017
    2.7.1.94
      RC00002
      RC00017
    2.7.1.95
      RC00002
      RC00078
    2.7.1.100
      RC00002
      RC00078
    2.7.1.101
      RC00002
      RC00810
    2.7.1.102
      RC00002
      RC00017
    2.7.1.103
      RC00002
      RC00017
    2.7.1.105
      RC00002
      RC00152
    2.7.1.106
      RC00017
      RC00043
    2.7.1.107
      RC00002
      RC00017
    2.7.1.108
      RC00002
      RC00017
    2.7.1.113
      RC00002
      RC00017
    2.7.1.114
      RC00017
    2.7.1.118
      RC00002
      RC00017
    2.7.1.119
      RC00002
      RC00017
    2.7.1.121
      RC00015
      RC00017
    2.7.1.122
      RC00002
      RC00017
    2.7.1.127
      RC00002
      RC00078
    2.7.1.130
      RC00002
      RC00078
    2.7.1.134
      RC00002
      RC00078
    2.7.1.136
      RC00002
      RC00078
    2.7.1.137
      RC00002
      RC00078
    2.7.1.138
      RC00002
      RC00017
    2.7.1.140
      RC00002
      RC00078
    2.7.1.142
      RC00017
    2.7.1.143
      RC00017
    2.7.1.144
      RC00002
      RC00017
    2.7.1.145
      RC00002
      RC00017
    2.7.1.146
      RC00002
      RC00017
    2.7.1.147
      RC00002
      RC00017
    2.7.1.148
      RC00002
      RC01439
    2.7.1.149
      RC00002
      RC00078
    2.7.1.150
      RC00002
      RC00078
    2.7.1.151
      RC00002
      RC00078
      RC01938
    2.7.1.153
      RC00002
      RC00078
    2.7.1.154
      RC00002
      RC00078
    2.7.1.156
      RC00002
      RC00428
    2.7.1.157
      RC00002
      RC00078
    2.7.1.158
      RC00002
      RC00078
    2.7.1.159
      RC00002
      RC00078
    2.7.1.161
      RC00002
      RC00017
    2.7.1.162
      RC00002
      RC00078
    2.7.1.163
      RC00002
      RC00078
    2.7.1.164
      RC00002
      RC00017
    2.7.1.165
      RC00002
      RC00428
    2.7.1.166
      RC00002
      RC00078
    2.7.1.167
      RC00002
      RC00078
    2.7.1.168
      RC00002
      RC00078
    2.7.1.169
      RC00002
      RC00017
    2.7.1.170
      RC00002
      RC02593
    2.7.1.173
      RC00002
      RC00017
    2.7.1.174
      RC00002
      RC00017
    2.7.1.175
      RC00002
      RC00078
    2.7.1.176
      RC00002
      RC00078
    2.7.1.177
      RC00002
      RC00428
    2.7.1.178
      RC00002
      RC00017
    2.7.1.179
      RC00002
      RC00017
    2.7.1.180
      RC00002
      RC00428
    2.7.1.181
      RC00002
      RC00078
    2.7.1.182
      RC00002
      RC00017
    2.7.1.183
      RC00017
    2.7.1.184
      RC00002
      RC00017
    2.7.1.185
      RC00002
      RC01439
    2.7.1.186
      RC00002
      RC00017
    2.7.1.187
      RC00002
      RC00017
    2.7.1.188
      RC00002
      RC00017
    2.7.1.189
      RC00002
      RC00017
    2.7.1.190
      RC00002
      RC00078
    2.7.1.191
      RC00017
      RC03206
    2.7.1.192
      RC00017
      RC03206
    2.7.1.193
      RC00017
      RC03206
    2.7.1.194
      RC00017
      RC03206
    2.7.1.195
      RC00017
      RC03206
    2.7.1.196
      RC00017
      RC03206
    2.7.1.197
      RC00017
      RC03206
    2.7.1.198
      RC00017
      RC03206
    2.7.1.199
      RC00017
      RC03206
    2.7.1.200
      RC00017
      RC03206
    2.7.1.201
      RC00017
      RC03206
    2.7.1.202
      RC00017
      RC03206
    2.7.1.203
      RC00017
      RC03206
    2.7.1.204
      RC00017
      RC03206
    2.7.1.205
      RC00017
      RC03206
    2.7.1.206
      RC01069
      RC03206
    2.7.1.207
      RC00017
      RC03206
    2.7.1.208
      RC00017
      RC03206
    2.7.1.210
      RC00017
    2.7.1.211
      RC00017
      RC03206
    2.7.1.212
      RC00017
    2.7.1.213
      RC00002
      RC00017
    2.7.1.214
      RC00017
    2.7.1.215
      RC00017
    2.7.1.216
      RC00002
      RC00017
    2.7.1.217
      RC00017
    2.7.1.218
      RC00002
      RC00017
    2.7.1.219
      RC00002
      RC00017
    2.7.1.220
      RC00002
      RC00017
    2.7.1.221
      RC00002
      RC00078
    2.7.1.222
      RC00002
      RC00151
    2.7.1.223
      RC00002
      RC00017
    2.7.1.224
      RC00002
      RC00078
    2.7.1.225
      RC00017
    2.7.1.226
      RC00017
    2.7.1.229
      RC00002
      RC00017
    2.7.1.232
      RC00002
    2.7.1.233
      RC00002
    2.7.1.236
      RC00002
    2.7.1.237
      RC00002
      RC00078
    2.7.1.238
      RC00002
      RC00151
    2.7.1.239
      RC00017
    2.7.1.-
      RC00002
      RC00017
      RC00078
      RC00428
      RC03206
  2.7.2 Phosphotransferases with a carboxy group as acceptor
    2.7.2.1
      RC00002
      RC00043
    2.7.2.2
      RC00002
      RC00043
      RC02804
    2.7.2.3
      RC00002
      RC00043
    2.7.2.4
      RC00002
      RC00043
    2.7.2.6
      RC00002
      RC00319
    2.7.2.7
      RC00002
      RC00043
    2.7.2.8
      RC00002
      RC00043
    2.7.2.10
      RC00002
      RC00043
    2.7.2.11
      RC00002
      RC00043
    2.7.2.12
      RC00043
    2.7.2.14
      RC00002
      RC00043
    2.7.2.15
      RC00002
      RC00043
    2.7.2.16
      RC00002
      RC00017
    2.7.2.17
      RC00002
      RC00043
    2.7.2.18
      RC00002
    2.7.2.19
      RC00002
      RC00043
    2.7.2.-
      RC00002
  2.7.3 Phosphotransferases with a nitrogenous group as acceptor
    2.7.3.1
      RC00002
      RC00203
    2.7.3.2
      RC00002
      RC00203
    2.7.3.3
      RC00002
      RC00203
    2.7.3.4
      RC00002
      RC00203
    2.7.3.5
      RC00002
      RC00203
    2.7.3.6
      RC00002
      RC00203
    2.7.3.7
      RC00002
      RC00203
    2.7.3.8
      RC00002
    2.7.3.9
      RC00015
      RC03206
    2.7.3.10
      RC00002
      RC00203
    2.7.3.13
      RC00002
      RC03516
  2.7.4 Phosphotransferases with a phosphate group as acceptor
    2.7.4.1
      RC00002
    2.7.4.2
      RC00002
    2.7.4.3
      RC00002
    2.7.4.4
      RC00002
    2.7.4.6
      RC00002
    2.7.4.7
      RC00002
    2.7.4.8
      RC00002
    2.7.4.9
      RC00002
    2.7.4.10
      RC00002
    2.7.4.11
      RC00002
    2.7.4.12
      RC00002
    2.7.4.13
      RC00002
    2.7.4.14
      RC00002
    2.7.4.15
      RC00002
    2.7.4.16
      RC00002
    2.7.4.17
      RC00043
    2.7.4.18
      RC00002
    2.7.4.19
      RC00002
    2.7.4.20
      RC00002
    2.7.4.21
      RC00002
    2.7.4.22
      RC00002
    2.7.4.23
      RC00002
    2.7.4.24
      RC00002
    2.7.4.25
      RC00002
    2.7.4.26
      RC00002
    2.7.4.29
      RC00002
    2.7.4.31
      RC00002
    2.7.4.32
      RC00002
    2.7.4.34
      RC00002
    2.7.4.-
      RC00002
  2.7.6 Diphosphotransferases
    2.7.6.1
      RC00002
      RC00078
    2.7.6.2
      RC00002
      RC00017
    2.7.6.3
      RC00002
      RC00017
    2.7.6.4
      RC00002
      RC00078
    2.7.6.5
      RC00002
      RC00078
  2.7.7 Nucleotidyltransferases
    2.7.7.1
      RC00002
    2.7.7.2
      RC00002
    2.7.7.3
      RC00002
    2.7.7.4
      RC02809
      RC02889
    2.7.7.5
      RC02809
    2.7.7.6
      RC00078
      RC02795
    2.7.7.7
      RC02795
      RC03332
    2.7.7.8
      RC02795
    2.7.7.9
      RC00002
    2.7.7.10
      RC00002
    2.7.7.11
      RC00002
    2.7.7.12
      RC00002
    2.7.7.13
      RC00002
    2.7.7.14
      RC00002
    2.7.7.15
      RC00002
    2.7.7.18
      RC00002
    2.7.7.19
      RC02795
    2.7.7.22
      RC00002
    2.7.7.23
      RC00002
    2.7.7.24
      RC00002
    2.7.7.27
      RC00002
    2.7.7.28
      RC00002
    2.7.7.30
      RC00002
    2.7.7.32
      RC00002
    2.7.7.33
      RC00002
    2.7.7.34
      RC00002
    2.7.7.35
      RC00002
    2.7.7.36
      RC00002
    2.7.7.38
      RC00910
    2.7.7.39
      RC00002
    2.7.7.40
      RC00002
    2.7.7.41
      RC00002
    2.7.7.42
      RC00151
    2.7.7.43
      RC00152
    2.7.7.44
      RC00002
    2.7.7.45
      RC00002
    2.7.7.46
      RC00078
    2.7.7.47
      RC00078
    2.7.7.48
      RC02795
    2.7.7.50
      RC00002
    2.7.7.52
      RC02795
    2.7.7.53
      RC00002
      RC02753
      RC02795
    2.7.7.57
      RC00002
    2.7.7.59
      RC00151
    2.7.7.60
      RC00002
    2.7.7.62
      RC00002
    2.7.7.64
      RC00002
    2.7.7.67
      RC00002
    2.7.7.68
      RC00002
    2.7.7.69
      RC00002
    2.7.7.70
      RC00002
    2.7.7.71
      RC00002
    2.7.7.72
      RC00078
    2.7.7.73
      RC00043
    2.7.7.74
      RC00002
    2.7.7.75
      RC00002
    2.7.7.76
      RC00002
    2.7.7.77
      RC00002
    2.7.7.78
      RC00002
    2.7.7.80
      RC00043
    2.7.7.81
      RC00152
    2.7.7.82
      RC00152
    2.7.7.83
      RC00002
    2.7.7.84
      RC00078
    2.7.7.87
      RC00745
    2.7.7.88
      RC00002
    2.7.7.89
      RC00151
    2.7.7.90
      RC00152
    2.7.7.91
      RC00002
    2.7.7.92
      RC00152
    2.7.7.93
      RC00002
    2.7.7.96
      RC00002
    2.7.7.97
      RC00043
    2.7.7.99
      RC00002
    2.7.7.103
      RC00002
    2.7.7.104
      RC00002
    2.7.7.107
      RC00002
    2.7.7.-
      RC00002
      RC00152
  2.7.8 Transferases for other substituted phosphate groups
    2.7.8.1
      RC00002
      RC00017
      RC02894
    2.7.8.2
      RC00002
      RC00017
      RC02894
    2.7.8.3
      RC00002
      RC00017
    2.7.8.4
      RC00002
      RC00017
      RC02795
    2.7.8.5
      RC00002
      RC00017
      RC02795
    2.7.8.6
      RC00002
    2.7.8.7
      RC00002
    2.7.8.8
      RC00002
      RC00017
      RC02795
    2.7.8.9
      RC00002
      RC00017
    2.7.8.10
      RC00002
      RC00017
    2.7.8.11
      RC00002
      RC00078
      RC02795
    2.7.8.13
      RC00002
      RC02753
    2.7.8.15
      RC00002
    2.7.8.17
      RC00002
      RC00017
    2.7.8.18
      RC00002
      RC00017
    2.7.8.19
      RC00002
      RC00017
    2.7.8.20
      RC00017
    2.7.8.22
      RC00002
      RC00017
    2.7.8.23
      RC02374
      RC02775
      RC02780
    2.7.8.24
      RC00002
      RC00017
      RC02795
    2.7.8.26
      RC00002
      RC00078
    2.7.8.27
      RC00017
    2.7.8.28
      RC00002
      RC00017
    2.7.8.29
      RC00017
      RC02950
    2.7.8.31
      RC00002
    2.7.8.32
      RC00002
      RC00017
    2.7.8.33
      RC00002
    2.7.8.34
      RC00002
      RC00078
    2.7.8.35
      RC00002
    2.7.8.36
      RC00002
    2.7.8.37
      RC00005
      RC00063
    2.7.8.38
      RC00002
      RC00017
    2.7.8.39
      RC00002
      RC00078
    2.7.8.40
      RC00002
    2.7.8.41
      RC00002
      RC00017
    2.7.8.42
      RC00017
      RC00428
    2.7.8.43
      RC00002
      RC00078
    2.7.8.44
      RC00078
    2.7.8.48
      RC00002
      RC00017
      RC03600
    2.7.8.-
      RC00002
      RC00017
      RC00078
      RC02894
  2.7.9 Phosphotransferases with paired acceptors
    2.7.9.1
      RC00002
      RC00015
    2.7.9.2
      RC00002
      RC00015
    2.7.9.3
      RC00002
      RC02878
    2.7.9.6
      RC00002
      RC00428
  2.7.10 Protein-tyrosine kinases
    2.7.10.1
      RC00002
      RC00151
    2.7.10.2
      RC00002
      RC00151
    2.7.10.3
      RC00002
      RC00151
  2.7.11 Protein-serine/threonine kinases
    2.7.11.1
      RC00002
    2.7.11.2
      RC00002
      RC00017
    2.7.11.3
      RC00002
    2.7.11.4
      RC00002
      RC00017
    2.7.11.5
      RC00002
      RC00017
    2.7.11.6
      RC00002
    2.7.11.7
      RC00002
      RC00428
    2.7.11.8
      RC00002
    2.7.11.9
      RC00002
    2.7.11.10
      RC00002
    2.7.11.11
      RC00002
    2.7.11.12
      RC00002
    2.7.11.13
      RC00002
    2.7.11.14
      RC00002
    2.7.11.15
      RC00002
      RC00017
    2.7.11.17
      RC00002
    2.7.11.18
      RC00002
      RC00017
    2.7.11.19
      RC00002
    2.7.11.21
      RC00002
    2.7.11.22
      RC00002
    2.7.11.23
      RC00002
    2.7.11.24
      RC00002
    2.7.11.25
      RC00002
    2.7.11.26
      RC00002
    2.7.11.28
      RC00002
      RC00017
    2.7.11.29
      RC00002
      RC00017
    2.7.11.30
      RC00002
    2.7.11.31
      RC00002
      RC00017
  2.7.12 Dual-specificity kinases (those acting on Ser/Thr and Tyr residues)
    2.7.12.1
      RC00002
      RC00151
    2.7.12.2
      RC00002
      RC00151
  2.7.13 Protein-histidine kinases
    2.7.13.1
      RC00002
      RC03206
    2.7.13.2
      RC00002
      RC00760
  2.7.14 Protein-arginine kinases
    2.7.14.1
      RC00002
      RC00203
  2.7.99 Other protein kinases
    2.7.99.1
      RC00017
  2.7.- Transferring phosphorus-containing groups
    2.7.-.-
      RC00017
2.8 Transferring sulfur-containing groups
  2.8.1 Sulfurtransferases
    2.8.1.2
      RC00214
    2.8.1.3
      RC00011
    2.8.1.4
      RC00256
    2.8.1.5
      RC02813
      RC02823
    2.8.1.6
      RC00441
    2.8.1.7
      RC01789
      RC02313
    2.8.1.10
      RC03096
      RC03097
      RC03461
    2.8.1.12
      RC02507
    2.8.1.13
      RC02313
      RC02315
    2.8.1.16
      RC02444
      RC02814
    2.8.1.17
      RC02313
      RC02444
    2.8.1.-
      RC01971
  2.8.2 Sulfotransferases
    2.8.2.1
      RC00007
      RC00128
    2.8.2.2
      RC00007
      RC00231
      RC00341
    2.8.2.3
      RC00007
      RC00610
      RC01537
    2.8.2.4
      RC00007
      RC00128
    2.8.2.5
      RC00007
      RC00231
    2.8.2.6
      RC00007
      RC00134
    2.8.2.7
      RC00007
      RC00134
    2.8.2.8
      RC00007
      RC00630
    2.8.2.9
      RC00007
      RC00128
    2.8.2.10
      RC00007
      RC03117
    2.8.2.11
      RC00007
      RC00231
    2.8.2.13
      RC00007
      RC00134
    2.8.2.14
      RC00007
      RC00134
      RC00231
    2.8.2.15
      RC00007
      RC00128
    2.8.2.16
      RC00007
      RC00473
    2.8.2.17
      RC00007
      RC00134
    2.8.2.18
      RC00007
      RC00134
    2.8.2.19
      RC00007
      RC00134
    2.8.2.20
      RC00007
      RC00128
    2.8.2.21
      RC00007
      RC00134
    2.8.2.22
      RC00128
    2.8.2.23
      RC00007
      RC00231
    2.8.2.24
      RC00007
      RC00883
    2.8.2.25
      RC00007
      RC00128
    2.8.2.26
      RC00007
      RC00128
    2.8.2.27
      RC00007
      RC00128
    2.8.2.28
      RC00007
      RC00128
    2.8.2.29
      RC00007
      RC00231
    2.8.2.30
      RC00007
      RC00231
    2.8.2.31
      RC00007
      RC00134
    2.8.2.32
      RC00007
      RC00134
    2.8.2.33
      RC00007
      RC00134
    2.8.2.34
      RC00007
      RC00231
    2.8.2.35
      RC00007
      RC00231
    2.8.2.36
      RC00007
      RC00128
    2.8.2.37
      RC00007
      RC00231
    2.8.2.38
      RC00007
      RC00883
    2.8.2.39
      RC00007
      RC00134
    2.8.2.40
      RC00007
    2.8.2.-
      RC00007
      RC00128
      RC00518
      RC00883
  2.8.3 CoA-transferases
    2.8.3.1
      RC00012
      RC00014
      RC00137
    2.8.3.2
      RC00014
      RC00179
    2.8.3.3
      RC00012
      RC00014
      RC02751
    2.8.3.5
      RC00014
    2.8.3.6
      RC00014
    2.8.3.8
      RC00012
      RC00014
      RC00281
    2.8.3.9
      RC00014
    2.8.3.10
      RC00012
      RC00014
    2.8.3.11
      RC00012
      RC00014
    2.8.3.12
      RC00012
      RC00131
      RC00137
    2.8.3.13
      RC00014
    2.8.3.14
      RC00012
      RC00014
    2.8.3.15
      RC00014
      RC00137
    2.8.3.16
      RC00179
      RC00320
    2.8.3.17
      RC00131
      RC00137
    2.8.3.18
      RC00012
      RC00014
    2.8.3.19
      RC00012
      RC00179
    2.8.3.20
      RC00014
    2.8.3.21
      RC00014
      RC00131
    2.8.3.22
      RC00014
    2.8.3.23
      RC00014
      RC00131
    2.8.3.24
      RC00014
      RC00137
    2.8.3.25
      RC00014
    2.8.3.26
      RC00014
      RC00978
    2.8.3.-
      RC00004
      RC00012
      RC00014
      RC00131
      RC00137
      RC00174
  2.8.4 Transferring alkylthio groups
    2.8.4.1
      RC00011
      RC01542
    2.8.4.4
      RC00003
      RC03217
    2.8.4.5
      RC00003
      RC00980
      RC03221
      RC03222
  2.8.5 Thiosulfotransferases
    2.8.5.1
      RC03528
    2.8.5.2
      RC03564
2.9 Transferring selenium-containing groups
  2.9.1 Selenotransferases
    2.9.1.1
      RC01246
    2.9.1.2
      RC02965
      RC02966
2.10 Transferring molybdenum- or tungsten-containing groups
  2.10.1 Molybdenumtransferases or tungstentransferases with sulfide groups as acceptors
    2.10.1.1
      RC03462
2.-
  2.-.-
    2.-.-.-
      RC00003
      RC00335
      RC00781
      RC01451

[3. Hydrolase reactions]
3.1 Acting on ester bonds
  3.1.1 Carboxylic-ester hydrolases
    3.1.1.1
      RC00041
      RC00055
      RC00090
      RC00162
      RC00339
      RC00342
      RC00416
      RC00475
      RC00476
      RC00523
      RC00962
      RC02264
    3.1.1.2
      RC00475
      RC00476
    3.1.1.3
      RC00020
      RC00037
      RC00041
      RC00094
    3.1.1.4
      RC00037
      RC00094
    3.1.1.5
      RC00020
      RC00037
      RC00041
      RC00094
      RC00495
    3.1.1.6
      RC00339
      RC00342
    3.1.1.7
      RC00020
      RC00041
    3.1.1.8
      RC00020
      RC00041
    3.1.1.10
      RC00055
      RC00523
    3.1.1.11
      RC00460
      RC00461
    3.1.1.13
      RC00055
      RC00523
    3.1.1.14
      RC00020
      RC00041
    3.1.1.15
      RC00537
    3.1.1.17
      RC00537
      RC00765
      RC00983
    3.1.1.19
      RC00531
      RC00532
    3.1.1.20
      RC00475
      RC00476
    3.1.1.22
      RC00037
      RC00094
    3.1.1.23
      RC00020
      RC00037
      RC00041
      RC00094
    3.1.1.24
      RC00825
    3.1.1.25
      RC00537
      RC00983
    3.1.1.26
      RC00020
      RC00094
      RC00495
    3.1.1.27
      RC00826
    3.1.1.28
      RC00037
      RC00094
    3.1.1.29
      RC00055
      RC00523
    3.1.1.30
      RC00537
    3.1.1.31
      RC00537
    3.1.1.32
      RC00020
      RC00041
    3.1.1.33
      RC00020
      RC00041
    3.1.1.34
      RC00020
      RC00041
      RC00142
    3.1.1.35
      RC00975
    3.1.1.36
      RC02135
    3.1.1.37
      RC01589
    3.1.1.38
      RC00981
    3.1.1.40
      RC00475
      RC00476
    3.1.1.41
      RC00020
      RC00041
    3.1.1.42
      RC00055
      RC00523
    3.1.1.43
      RC00339
      RC00342
    3.1.1.44
      RC00460
      RC00461
    3.1.1.45
      RC01018
      RC01906
      RC01907
      RC02441
      RC02467
      RC02468
      RC02674
      RC02675
      RC02686
    3.1.1.46
      RC00983
    3.1.1.47
      RC00037
      RC00094
    3.1.1.48
      RC00339
      RC00342
    3.1.1.49
      RC00020
      RC00041
    3.1.1.51
      RC00055
      RC00523
    3.1.1.52
      RC00037
      RC00094
    3.1.1.53
      RC00041
      RC00055
    3.1.1.54
      RC00020
      RC00041
